Protein glycosylation in Lemur catta (Ring-tailed lemur)

Class: Protein modification

Member: N-acetyllactosaminide alpha-1,3-galactosyltransferase, gene GGTA1, UniProt Q8HYB2, EC 2.4.1.87
  a beta-D-galactosyl-(1->4)-N-acetyl-beta-D-glucosaminyl derivative + UDP-alpha-D-galactose = an alpha-D-galactosyl-(1->3)-beta-D-galactosyl-(1->4)-N-acetyl-beta-D-glucosaminyl derivative + UDP + H(+) [RHEA:13013]
  Cofactors: Mn(2+)
  Location: Golgi apparatus, Golgi stack membrane; Single-pass type II membrane protein
  Function: Synthesizes the galactose-alpha(1,3)-galactose group by catalyzing the transfer of a galactose residue, with an alpha-1,3 linkage, on terminal lactosaminide (Gal-beta-1,4-GlcNAc-R) disaccharide borne by a glycoprotein or a glycolipid. Preferentially glycosylates proteins, can synthesize galactose-alpha(1,3)-galactose on glycoproteins but cannot synthesize the glycolipid called isogloboside 3 (iGb3) (By similarity).
  Evidence for the pathway: by similarity
